Left side:
- a plastoquinone: POLYMER:9562; formula C8H8O2(C5H8)n, charge (0)(0)n; polymer of CHEBI:17757
- NADH [NADH(2−)]: CHEBI:57945; formula C21H27N7O14P2, charge -2; SMILES NC(=O)C1=CN([C@@H]2O[C@H](COP(=O)([O-])OP(=O)([O-])OC[C@H]3O[C@@H](n4cnc5c(N)ncnc54)[C@H](O)[C@@H]3O)[C@@H](O)[C@H]2O)C=CC1
- n+1 x H(+) [hydron] (inside): CHEBI:15378; formula H, charge 1; SMILES [H+]
Right side:
- a plastoquinol: POLYMER:9561; formula C8H10O2(C5H8)n, charge (0)(0)n; polymer of CHEBI:62192
- NAD(+) [NAD(1−)]: CHEBI:57540; formula C21H26N7O14P2, charge -1; SMILES NC(=O)c1ccc[n+]([C@@H]2O[C@H](COP(=O)([O-])OP(=O)([O-])OC[C@H]3O[C@@H](n4cnc5c(N)ncnc54)[C@H](O)[C@@H]3O)[C@@H](O)[C@H]2O)c1
- n x H(+) [hydron] (outside): CHEBI:15378; formula H, charge 1; SMILES [H+]
Status: approved, transport across a membrane, chemically balanced.

- Saccharum officinarum (Sugarcane): ndhB1, NAD(P)H-quinone oxidoreductase subunit 2 A, chloroplastic (P0CD42; by sequence model); ndhB2, NAD(P)H-quinone oxidoreductase subunit 2 B, chloroplastic (P0CD43; by sequence model); ndhH, NAD(P)H-quinone oxidoreductase subunit H, chloroplastic (Q6ENP1; by sequence model); ndhA, NAD(P)H-quinone oxidoreductase subunit 1, chloroplastic (Q6ENP2; by sequence model); ndhI, NAD(P)H-quinone oxidoreductase subunit I, chloroplastic (Q6ENP3; by sequence model); ndhG, NAD(P)H-quinone oxidoreductase subunit 6, chloroplastic (Q6ENP4); ndhE, NAD(P)H-quinone oxidoreductase subunit 4L, chloroplastic (Q6ENP5; by sequence model); ndhD, NAD(P)H-quinone oxidoreductase chain 4, chloroplastic (Q6ENP7; by sequence model); ndhF, NAD(P)H-quinone oxidoreductase subunit 5, chloroplastic (Q6ENQ0); ndhC, NAD(P)H-quinone oxidoreductase subunit 3, chloroplastic (Q6ENV8; by sequence model); ndhK, NAD(P)H-quinone oxidoreductase subunit K, chloroplastic (Q6ENV9; by sequence model); ndhJ, NAD(P)H-quinone oxidoreductase subunit J, chloroplastic (Q6ENW0; by sequence model)
- Secale cereale (Rye): ndhH, NAD(P)H-quinone oxidoreductase subunit H, chloroplastic (P27758)
- Sesamum indicum (Oriental sesame) (Sesamum orientale): ndhF, NAD(P)H-quinone oxidoreductase subunit 5, chloroplastic (Q33113)
- Sigesbeckia blakei: ndhI, NAD(P)H-quinone oxidoreductase subunit I, chloroplastic (Q8HVL4; by sequence model)
- Silene latifolia (White campion) (Bladder campion): ndhB, NAD(P)H-quinone oxidoreductase subunit 2, chloroplastic (Q589A5; by sequence model)
- Silphium perfoliatum (Cup plant): ndhI, NAD(P)H-quinone oxidoreductase subunit I, chloroplastic (Q8HVL3; by sequence model)
- Sisyrinchium montanum (Strict blue-eyed grass): ndhB, NAD(P)H-quinone oxidoreductase subunit 2, chloroplastic (Q67ID9; by sequence model)
- Smallanthus microcephalus (Hairy leafcup) (Polymnia microcephala): ndhI, NAD(P)H-quinone oxidoreductase subunit I, chloroplastic (Q8HVL2; by sequence model)
- Solanum bulbocastanum (Ornamental nightshade): ndhB1, NAD(P)H-quinone oxidoreductase subunit 2 A, chloroplastic (P0CD44; by sequence model); ndhB2, NAD(P)H-quinone oxidoreductase subunit 2 B, chloroplastic (P0CD45; by sequence model); ndhH, NAD(P)H-quinone oxidoreductase subunit H, chloroplastic (Q2MID1; by sequence model); ndhA, NAD(P)H-quinone oxidoreductase subunit 1, chloroplastic (Q2MID2; by sequence model); ndhI, NAD(P)H-quinone oxidoreductase subunit I, chloroplastic (Q2MID3; by sequence model); ndhG, NAD(P)H-quinone oxidoreductase subunit 6, chloroplastic (Q2MID4); ndhE, NAD(P)H-quinone oxidoreductase subunit 4L, chloroplastic (Q2MID5; by sequence model); ndhF, NAD(P)H-quinone oxidoreductase subunit 5, chloroplastic (Q2MIE0); ndhC, NAD(P)H-quinone oxidoreductase subunit 3, chloroplastic (Q2MII2; by sequence model); ndhK, NAD(P)H-quinone oxidoreductase subunit K, chloroplastic (Q2MII3; by sequence model); ndhJ, NAD(P)H-quinone oxidoreductase subunit J, chloroplastic (Q2MII4; by sequence model)
- Solanum lycopersicum (Tomato) (Lycopersicon esculentum): ndhB1, NAD(P)H-quinone oxidoreductase subunit 2 A, chloroplastic (P0CD46; by sequence model); ndhB2, NAD(P)H-quinone oxidoreductase subunit 2 B, chloroplastic (P0CD47; by sequence model); ndhD, NAD(P)H-quinone oxidoreductase chain 4, chloroplastic (Q2A7B8; by sequence model); ndhH, NAD(P)H-quinone oxidoreductase subunit H, chloroplastic (Q2MI44; by sequence model); ndhA, NAD(P)H-quinone oxidoreductase subunit 1, chloroplastic (Q2MI45; by sequence model); ndhI, NAD(P)H-quinone oxidoreductase subunit I, chloroplastic (Q2MI46; by sequence model); ndhG, NAD(P)H-quinone oxidoreductase subunit 6, chloroplastic (Q2MI47); ndhE, NAD(P)H-quinone oxidoreductase subunit 4L, chloroplastic (Q2MI48; by sequence model); ndhC, NAD(P)H-quinone oxidoreductase subunit 3, chloroplastic (Q2MI95; by sequence model); ndhK, NAD(P)H-quinone oxidoreductase subunit K, chloroplastic (Q2MI96; by sequence model); ndhJ, NAD(P)H-quinone oxidoreductase subunit J, chloroplastic (Q2MI97; by sequence model); ndhF, NAD(P)H-quinone oxidoreductase subunit 5, chloroplastic (Q32516)
- Solanum tuberosum (Potato): ndhB1, NAD(P)H-quinone oxidoreductase subunit 2 A, chloroplastic (P0CD48; by sequence model); ndhB2, NAD(P)H-quinone oxidoreductase subunit 2 B, chloroplastic (P0CD49; by sequence model); ndhG, NAD(P)H-quinone oxidoreductase subunit 6, chloroplastic (Q27RZ6); ndhC, NAD(P)H-quinone oxidoreductase subunit 3, chloroplastic (Q27S45; by sequence model); ndhH, NAD(P)H-quinone oxidoreductase subunit H, chloroplastic (Q2VEC5; by sequence model); ndhA, NAD(P)H-quinone oxidoreductase subunit 1, chloroplastic (Q2VEC6; by sequence model); ndhI, NAD(P)H-quinone oxidoreductase subunit I, chloroplastic (Q2VEC7; by sequence model); ndhE, NAD(P)H-quinone oxidoreductase subunit 4L, chloroplastic (Q2VEC8; by sequence model); ndhD, NAD(P)H-quinone oxidoreductase chain 4, chloroplastic (Q2VED0; by sequence model); ndhF, NAD(P)H-quinone oxidoreductase subunit 5, chloroplastic (Q2VED3); ndhK, NAD(P)H-quinone oxidoreductase subunit K, chloroplastic (Q2VEH3; by sequence model); ndhJ, NAD(P)H-quinone oxidoreductase subunit J, chloroplastic (Q2VEH4; by sequence model)
- Sorghum bicolor (Sorghum) (Sorghum vulgare): ndhJ, NAD(P)H-quinone oxidoreductase subunit J, chloroplastic (A1E9S7; by sequence model); ndhK, NAD(P)H-quinone oxidoreductase subunit K, chloroplastic (A1E9S8; by sequence model); ndhC, NAD(P)H-quinone oxidoreductase subunit 3, chloroplastic (A1E9S9; by sequence model); ndhD, NAD(P)H-quinone oxidoreductase chain 4, chloroplastic (A1E9X4; by sequence model); ndhE, NAD(P)H-quinone oxidoreductase subunit 4L, chloroplastic (A1E9X6; by sequence model); ndhG, NAD(P)H-quinone oxidoreductase subunit 6, chloroplastic (A1E9X7); ndhI, NAD(P)H-quinone oxidoreductase subunit I, chloroplastic (A1E9X8; by sequence model); ndhA, NAD(P)H-quinone oxidoreductase subunit 1, chloroplastic (A1E9X9; by sequence model); ndhH, NAD(P)H-quinone oxidoreductase subunit H, chloroplastic (A1E9Y0; by sequence model); ndhB1, NAD(P)H-quinone oxidoreductase subunit 2 A, chloroplastic (P0CD50; by sequence model); ndhB2, NAD(P)H-quinone oxidoreductase subunit 2 B, chloroplastic (P0CD51; by sequence model); ndhF, NAD(P)H-quinone oxidoreductase subunit 5, chloroplastic (Q33066)
- Sphagneticola trilobata (Singapore daisy) (Wedelia trilobata): ndhI, NAD(P)H-quinone oxidoreductase subunit I, chloroplastic (Q8HVK2; by sequence model)
- Spilanthes urens (Pigeoncoop): ndhI, NAD(P)H-quinone oxidoreductase subunit I, chloroplastic (Q8HVL0; by sequence model)
- Spinacia oleracea (Spinach): ndhB1, NAD(P)H-quinone oxidoreductase subunit 2 A, chloroplastic (P0CD52; by sequence model); ndhB2, NAD(P)H-quinone oxidoreductase subunit 2 B, chloroplastic (P0CD53; by sequence model); ndhH, NAD(P)H-quinone oxidoreductase subunit H, chloroplastic (Q9M3I5; by sequence model); ndhA, NAD(P)H-quinone oxidoreductase subunit 1, chloroplastic (Q9M3I6; by sequence model); ndhI, NAD(P)H-quinone oxidoreductase subunit I, chloroplastic (Q9M3I7; by sequence model); ndhG, NAD(P)H-quinone oxidoreductase subunit 6, chloroplastic (Q9M3I8); ndhE, NAD(P)H-quinone oxidoreductase subunit 4L, chloroplastic (Q9M3I9; by sequence model); ndhD, NAD(P)H-quinone oxidoreductase chain 4, chloroplastic (Q9M3J0); ndhF, NAD(P)H-quinone oxidoreductase subunit 5, chloroplastic (Q9M3J4); ndhC, NAD(P)H-quinone oxidoreductase subunit 3, chloroplastic (Q9M3L9; by sequence model); ndhK, NAD(P)H-quinone oxidoreductase subunit K, chloroplastic (Q9M3M0; by sequence model); ndhJ, NAD(P)H-quinone oxidoreductase subunit J, chloroplastic (Q9M3M1; by sequence model)
- Squamopappus skutchii (Podachaenium skutchii): ndhI, NAD(P)H-quinone oxidoreductase subunit I, chloroplastic (Q8HVK9; by sequence model)
- Staurastrum punctulatum (Green alga) (Cosmoastrum punctulatum): ndhB, NAD(P)H-quinone oxidoreductase subunit 2, chloroplastic (Q32RW1; by sequence model); ndhC, NAD(P)H-quinone oxidoreductase subunit 3, chloroplastic (Q32RZ0; by sequence model); ndhK, NAD(P)H-quinone oxidoreductase subunit K, chloroplastic (Q32RZ1; by sequence model); ndhJ, NAD(P)H-quinone oxidoreductase subunit J, chloroplastic (Q32RZ2; by sequence model); ndhH, NAD(P)H-quinone oxidoreductase subunit H, chloroplastic (Q32S01; by sequence model); ndhA, NAD(P)H-quinone oxidoreductase subunit 1, chloroplastic (Q32S02; by sequence model); ndhI, NAD(P)H-quinone oxidoreductase subunit I, chloroplastic (Q32S03; by sequence model); ndhG, NAD(P)H-quinone oxidoreductase subunit 6, chloroplastic (Q32S04); ndhE, NAD(P)H-quinone oxidoreductase subunit 4L, chloroplastic (Q32S05; by sequence model); ndhF, NAD(P)H-quinone oxidoreductase subunit 5, chloroplastic (Q32S06); ndhD, NAD(P)H-quinone oxidoreductase chain 4, chloroplastic (Q32S08; by sequence model)
- Steiractinia sodiroi: ndhI, NAD(P)H-quinone oxidoreductase subunit I, chloroplastic (Q8HVK8; by sequence model)
- Stevia rebaudiana (Stevia) (Eupatorium rebaudianum): ndhI, NAD(P)H-quinone oxidoreductase subunit I, chloroplastic (Q8HVK7; by sequence model)
- Symphyotrichum cordifolium (Heart-leaved aster) (Aster cordifolius): ndhF, NAD(P)H-quinone oxidoreductase subunit 5, chloroplastic (P51097)
- Synechococcus elongatus (strain ATCC 33912 / PCC 7942 / FACHB-805) (Anacystis nidulans R2): ndhB, NAD(P)H-quinone oxidoreductase subunit 2 (P29801; by sequence model); ndhN, NAD(P)H-quinone oxidoreductase subunit N (Q31L05; by sequence model); ndhM, NAD(P)H-quinone oxidoreductase subunit M (Q31LQ7; by sequence model); ndhD2, NAD(P)H-quinone oxidoreductase chain 4 2 (Q31LR3; by sequence model); ndhH, NAD(P)H-quinone oxidoreductase subunit H (Q31ME6; by sequence model); ndhD1, NAD(P)H-quinone oxidoreductase chain 4 1 (Q31NA0; by sequence model); ndhI, NAD(P)H-quinone oxidoreductase subunit I (Q31NJ5; by sequence model); ndhA, NAD(P)H-quinone oxidoreductase subunit 1 (Q31NJ6; by sequence model); ndhJ, NAD(P)H-quinone oxidoreductase subunit J (Q31P07; by sequence model); ndhK, NAD(P)H-quinone oxidoreductase subunit K (Q31P08; by sequence model); ndhL, NAD(P)H-quinone oxidoreductase subunit L (Q31R74; by sequence model); ndhO, NAD(P)H-quinone oxidoreductase subunit O (Q8GIT3; by sequence model); ndhC, NAD(P)H-quinone oxidoreductase subunit 3 (Q8KPP6; by sequence model)
- Synechococcus sp. (strain ATCC 27144 / PCC 6301 / SAUG 1402/1) (Anacystis nidulans): ndhH, NAD(P)H-quinone oxidoreductase subunit H (Q5MZI2; by sequence model); ndhD2, NAD(P)H-quinone oxidoreductase chain 4 2 (Q5N060; by sequence model); ndhM, NAD(P)H-quinone oxidoreductase subunit M (Q5N066; by sequence model); ndhN, NAD(P)H-quinone oxidoreductase subunit N (Q5N0W6; by sequence model); ndhO, NAD(P)H-quinone oxidoreductase subunit O (Q5N1L1; by sequence model); ndhL, NAD(P)H-quinone oxidoreductase subunit L (Q5N326; by sequence model); ndhC, NAD(P)H-quinone oxidoreductase subunit 3 (Q5N559; by sequence model); ndhK, NAD(P)H-quinone oxidoreductase subunit K (Q5N560; by sequence model); ndhJ, NAD(P)H-quinone oxidoreductase subunit J (Q5N561; by sequence model); ndhA, NAD(P)H-quinone oxidoreductase subunit 1 (Q5N5L8; by sequence model); ndhI, NAD(P)H-quinone oxidoreductase subunit I (Q5N5L9; by sequence model); ndhB, NAD(P)H-quinone oxidoreductase subunit 2 (Q5N5T8; by sequence model); ndhD1, NAD(P)H-quinone oxidoreductase chain 4 1 (Q5N5W1; by sequence model)
- Synechococcus sp. (strain CC9311): ndhH, NAD(P)H-quinone oxidoreductase subunit H (Q0I6T6; by sequence model); ndhA, NAD(P)H-quinone oxidoreductase subunit 1 (Q0I6V9; by sequence model); ndhI, NAD(P)H-quinone oxidoreductase subunit I (Q0I6W0; by sequence model); ndhD, NAD(P)H-quinone oxidoreductase chain 4 (Q0I6X0; by sequence model); ndhM, NAD(P)H-quinone oxidoreductase subunit M (Q0I6X5; by sequence model); ndhO, NAD(P)H-quinone oxidoreductase subunit O (Q0I708; by sequence model); ndhB, NAD(P)H-quinone oxidoreductase subunit 2 (Q0I8A7; by sequence model); ndhL, NAD(P)H-quinone oxidoreductase subunit L (Q0I8V6; by sequence model); ndhN, NAD(P)H-quinone oxidoreductase subunit N (Q0ID04; by sequence model); ndhJ, NAD(P)H-quinone oxidoreductase subunit J (Q0IDJ2; by sequence model); ndhK, NAD(P)H-quinone oxidoreductase subunit K (Q0IDJ3; by sequence model); ndhC, NAD(P)H-quinone oxidoreductase subunit 3 (Q0IDJ4; by sequence model)
- Synechococcus sp. (strain CC9605): ndhH, NAD(P)H-quinone oxidoreductase subunit H (Q3AGW8; by sequence model); ndhA, NAD(P)H-quinone oxidoreductase subunit 1 (Q3AGY8; by sequence model); ndhI, NAD(P)H-quinone oxidoreductase subunit I (Q3AGY9; by sequence model); ndhD, NAD(P)H-quinone oxidoreductase chain 4 (Q3AGZ9; by sequence model); ndhM, NAD(P)H-quinone oxidoreductase subunit M (Q3AH04; by sequence model); ndhO, NAD(P)H-quinone oxidoreductase subunit O (Q3AH38; by sequence model); ndhL, NAD(P)H-quinone oxidoreductase subunit L (Q3AKY6; by sequence model); ndhN, NAD(P)H-quinone oxidoreductase subunit N (Q3AMM9; by sequence model); ndhJ, NAD(P)H-quinone oxidoreductase subunit J (Q3AN51; by sequence model); ndhK, NAD(P)H-quinone oxidoreductase subunit K (Q3AN52; by sequence model); ndhC, NAD(P)H-quinone oxidoreductase subunit 3 (Q3AN53; by sequence model)
- Synechococcus sp. (strain CC9902): ndhN, NAD(P)H-quinone oxidoreductase subunit N (Q3AUW5; by sequence model); ndhH, NAD(P)H-quinone oxidoreductase subunit H (Q3AVZ9; by sequence model); ndhB, NAD(P)H-quinone oxidoreductase subunit 2 (Q3AWJ7; by sequence model); ndhL, NAD(P)H-quinone oxidoreductase subunit L (Q3AYG7; by sequence model); ndhO, NAD(P)H-quinone oxidoreductase subunit O (Q3B027; by sequence model); ndhM, NAD(P)H-quinone oxidoreductase subunit M (Q3B058; by sequence model); ndhD, NAD(P)H-quinone oxidoreductase chain 4 (Q3B063; by sequence model); ndhI, NAD(P)H-quinone oxidoreductase subunit I (Q3B074; by sequence model); ndhA, NAD(P)H-quinone oxidoreductase subunit 1 (Q3B075; by sequence model); ndhJ, NAD(P)H-quinone oxidoreductase subunit J (Q3B0C1; by sequence model); ndhK, NAD(P)H-quinone oxidoreductase subunit K (Q3B0C2; by sequence model); ndhC, NAD(P)H-quinone oxidoreductase subunit 3 (Q3B0C3; by sequence model)
- Synechococcus sp. (strain JA-2-3B'a(2-13)) (Cyanobacteria bacterium Yellowstone B-Prime): ndhO, NAD(P)H-quinone oxidoreductase subunit O (Q2JHE4; by sequence model); ndhA, NAD(P)H-quinone oxidoreductase subunit 1 (Q2JHK3; by sequence model); ndhI, NAD(P)H-quinone oxidoreductase subunit I (Q2JHK4; by sequence model); ndhN, NAD(P)H-quinone oxidoreductase subunit N (Q2JIJ7; by sequence model); ndhL, NAD(P)H-quinone oxidoreductase subunit L (Q2JJ68; by sequence model); ndhJ, NAD(P)H-quinone oxidoreductase subunit J (Q2JJA8; by sequence model); ndhK, NAD(P)H-quinone oxidoreductase subunit K (Q2JJA9; by sequence model); ndhC, NAD(P)H-quinone oxidoreductase subunit 3 (Q2JJB0; by sequence model); ndhD2, NAD(P)H-quinone oxidoreductase chain 4 2 (Q2JK43; by sequence model); ndhB, NAD(P)H-quinone oxidoreductase subunit 2 (Q2JLH4; by sequence model); ndhH, NAD(P)H-quinone oxidoreductase subunit H (Q2JN25; by sequence model); ndhM, NAD(P)H-quinone oxidoreductase subunit M (Q2JNM8; by sequence model); ndhD1, NAD(P)H-quinone oxidoreductase chain 4 1 (Q2JPJ1; by sequence model)
- Synechococcus sp. (strain JA-3-3Ab) (Cyanobacteria bacterium Yellowstone A-Prime): ndhL, NAD(P)H-quinone oxidoreductase subunit L (Q2JRP9; by sequence model); ndhM, NAD(P)H-quinone oxidoreductase subunit M (Q2JT01; by sequence model); ndhJ, NAD(P)H-quinone oxidoreductase subunit J (Q2JT68; by sequence model); ndhK, NAD(P)H-quinone oxidoreductase subunit K (Q2JT69; by sequence model); ndhC, NAD(P)H-quinone oxidoreductase subunit 3 (Q2JT70; by sequence model); ndhD2, NAD(P)H-quinone oxidoreductase chain 4 2 (Q2JTD6; by sequence model); ndhE, NAD(P)H-quinone oxidoreductase subunit 4L (Q2JU34; by sequence model); ndhO, NAD(P)H-quinone oxidoreductase subunit O (Q2JU56; by sequence model); ndhB, NAD(P)H-quinone oxidoreductase subunit 2 (Q2JUG6; by sequence model); ndhN, NAD(P)H-quinone oxidoreductase subunit N (Q2JVL1; by sequence model); ndhH, NAD(P)H-quinone oxidoreductase subunit H (Q2JWB1; by sequence model); ndhA, NAD(P)H-quinone oxidoreductase subunit 1 (Q2JWB3; by sequence model); ndhI, NAD(P)H-quinone oxidoreductase subunit I (Q2JWB4; by sequence model); ndhD1, NAD(P)H-quinone oxidoreductase chain 4 1 (Q2JWW3; by sequence model)
- Synechococcus sp. (strain RCC307): ndhC, NAD(P)H-quinone oxidoreductase subunit 3 (A5GQF7; by sequence model); ndhK, NAD(P)H-quinone oxidoreductase subunit K (A5GQF8; by sequence model); ndhJ, NAD(P)H-quinone oxidoreductase subunit J (A5GQF9; by sequence model); ndhD, NAD(P)H-quinone oxidoreductase chain 4 (A5GQH5; by sequence model); ndhM, NAD(P)H-quinone oxidoreductase subunit M (A5GQI1; by sequence model); ndhO, NAD(P)H-quinone oxidoreductase subunit O (A5GQL3; by sequence model); ndhL, NAD(P)H-quinone oxidoreductase subunit L (A5GUE6; by sequence model); ndhN, NAD(P)H-quinone oxidoreductase subunit N (A5GVV9; by sequence model); ndhH, NAD(P)H-quinone oxidoreductase subunit H (A5GWA1; by sequence model)
- Synechococcus sp. (strain WH7803): ndhC, NAD(P)H-quinone oxidoreductase subunit 3 (A5GIB3; by sequence model); ndhK, NAD(P)H-quinone oxidoreductase subunit K (A5GIB4; by sequence model); ndhJ, NAD(P)H-quinone oxidoreductase subunit J (A5GIB5; by sequence model); ndhN, NAD(P)H-quinone oxidoreductase subunit N (A5GIU6; by sequence model); ndhL, NAD(P)H-quinone oxidoreductase subunit L (A5GJP1; by sequence model); ndhB, NAD(P)H-quinone oxidoreductase subunit 2 (A5GMZ5; by sequence model); ndhO, NAD(P)H-quinone oxidoreductase subunit O (A5GNZ2; by sequence model); ndhM, NAD(P)H-quinone oxidoreductase subunit M (A5GP35; by sequence model); ndhD, NAD(P)H-quinone oxidoreductase chain 4 (A5GP41; by sequence model); ndhI, NAD(P)H-quinone oxidoreductase subunit I (A5GP51; by sequence model); ndhA, NAD(P)H-quinone oxidoreductase subunit 1 (A5GP52; by sequence model); ndhH, NAD(P)H-quinone oxidoreductase subunit H (A5GP75; by sequence model)
- Synechocystis sp. (strain ATCC 27184 / PCC 6803 / Kazusa): ndhK2, NAD(P)H-quinone oxidoreductase subunit K 2 (P17062; by sequence model); ndhC, NAD(P)H-quinone oxidoreductase subunit 3 (P19045); ndhK1, NAD(P)H-quinone oxidoreductase subunit K 1 (P19050; by sequence model); ndhJ, NAD(P)H-quinone oxidoreductase subunit J (P19125; by sequence model); ndhA, NAD(P)H-quinone oxidoreductase subunit 1 (P26522); ndhG, NAD(P)H-quinone oxidoreductase chain 6 (P26523); ndhE, NAD(P)H-quinone oxidoreductase subunit 4L (P26524; by sequence model); ndhI, NAD(P)H-quinone oxidoreductase subunit I (P26525; by sequence model); ndhL, NAD(P)H-quinone oxidoreductase subunit L (P27372); ndhH, NAD(P)H-quinone oxidoreductase subunit H (P27724); ndhD1, NAD(P)H-quinone oxidoreductase chain 4-1 (P32421); ndhB, NAD(P)H-quinone oxidoreductase subunit 2 (P72714; by sequence model); ndhD2, NAD(P)H-quinone oxidoreductase chain 4-2 (P72823); ndhN, NAD(P)H-quinone oxidoreductase subunit N (P74069); ndhM, NAD(P)H-quinone oxidoreductase subunit M (P74338); ndhO, NAD(P)H-quinone oxidoreductase subunit O (P74771); ndhF, NAD(P)H-quinone oxidoreductase chain 5 (Q55429)
- Synedrella nodiflora (Cinderella weed): ndhI, NAD(P)H-quinone oxidoreductase subunit I, chloroplastic (Q8HVK6; by sequence model)
- Tagetes erecta (African marigold): ndhI, NAD(P)H-quinone oxidoreductase subunit I, chloroplastic (Q8HVK5; by sequence model)
- Tecoma stans (Yellow bells) (Stenolobium stans): ndhF, NAD(P)H-quinone oxidoreductase subunit 5, chloroplastic (Q9TLC2)
- Tetrachyron orizabensis (Sunflower) (Calea orizabensis): ndhI, NAD(P)H-quinone oxidoreductase subunit I, chloroplastic (Q8HVK4; by sequence model)
- Tetragonotheca repanda (Showy nerveray) (Halea repanda): ndhI, NAD(P)H-quinone oxidoreductase subunit I, chloroplastic (Q8HVK3; by sequence model)
- Thermosynechococcus vestitus (strain NIES-2133 / IAM M-273 / BP-1): ndhD2, NAD(P)H-quinone oxidoreductase chain 4 2 (Q8DHX4; by sequence model); ndhJ, NAD(P)H-quinone oxidoreductase subunit J (Q8DJ01; by sequence model); ndhC, NAD(P)H-quinone oxidoreductase subunit 3 (Q8DJ02); ndhH, NAD(P)H-quinone oxidoreductase subunit H (Q8DJD9; by sequence model); ndhN, NAD(P)H-quinone oxidoreductase subunit N (Q8DJU2); ndhD1, NAD(P)H-quinone oxidoreductase chain 4 1 (Q8DKY0; by sequence model); ndhL, NAD(P)H-quinone oxidoreductase subunit L (Q8DKZ3); ndhK, NAD(P)H-quinone oxidoreductase subunit K (Q8DKZ4; by sequence model); ndhI, NAD(P)H-quinone oxidoreductase subunit I (Q8DL31; by sequence model); ndhA, NAD(P)H-quinone oxidoreductase subunit 1 (Q8DL32; by sequence model); ndhM, NAD(P)H-quinone oxidoreductase subunit M (Q8DLN5); ndhB, NAD(P)H-quinone oxidoreductase subunit 2 (Q8DMR6; by sequence model); ndhO, NAD(P)H-quinone oxidoreductase subunit O (Q8DMU4)
- Thymophylla tenuiloba (Dahlberg daisy) (Dyssodia tenuiloba): ndhI, NAD(P)H-quinone oxidoreductase subunit I, chloroplastic (Q8HVT4; by sequence model)
- Tilesia baccata (Coreopsis baccata): ndhI, NAD(P)H-quinone oxidoreductase subunit I, chloroplastic (Q8HVJ3; by sequence model)
- Trachelium caeruleum (Blue throatwort): ndhE, NAD(P)H-quinone oxidoreductase subunit 4L, chloroplastic (A9QC58; by sequence model); ndhC, NAD(P)H-quinone oxidoreductase subunit 3, chloroplastic (A9QC74; by sequence model); ndhG, NAD(P)H-quinone oxidoreductase subunit 6, chloroplastic (A9QC80); ndhK, NAD(P)H-quinone oxidoreductase subunit K, chloroplastic (A9QC82; by sequence model); ndhJ, NAD(P)H-quinone oxidoreductase subunit J, chloroplastic (A9QC92; by sequence model); ndhB, NAD(P)H-quinone oxidoreductase subunit 2, chloroplastic (B1NTR4; by sequence model)
- Trichodesmium erythraeum (strain IMS101): ndhH, NAD(P)H-quinone oxidoreductase subunit H (Q10VG2; by sequence model); ndhL, NAD(P)H-quinone oxidoreductase subunit L (Q10W93; by sequence model); ndhC, NAD(P)H-quinone oxidoreductase subunit 3 (Q10YT3; by sequence model); ndhK, NAD(P)H-quinone oxidoreductase subunit K (Q10YT4; by sequence model); ndhJ, NAD(P)H-quinone oxidoreductase subunit J (Q10YT5; by sequence model); ndhD2, NAD(P)H-quinone oxidoreductase chain 4 2 (Q10ZG8; by sequence model); ndhN, NAD(P)H-quinone oxidoreductase subunit N (Q110A6; by sequence model); ndhM, NAD(P)H-quinone oxidoreductase subunit M (Q110L9; by sequence model); ndhB, NAD(P)H-quinone oxidoreductase subunit 2 (Q111U1; by sequence model); ndhA, NAD(P)H-quinone oxidoreductase subunit 1 (Q115G5; by sequence model); ndhI, NAD(P)H-quinone oxidoreductase subunit I (Q115G6; by sequence model); ndhO, NAD(P)H-quinone oxidoreductase subunit O (Q117D1; by sequence model); ndhD1, NAD(P)H-quinone oxidoreductase chain 4 1 (Q118H6; by sequence model)
- Trichormus variabilis (strain ATCC 29413 / PCC 7937) (Anabaena variabilis): ndhC, NAD(P)H-quinone oxidoreductase subunit 3 (P0A3S6; by sequence model); ndhH, NAD(P)H-quinone oxidoreductase subunit H (Q3M880; by sequence model); ndhD3, NAD(P)H-quinone oxidoreductase chain 4 3 (Q3M9C7; by sequence model); ndhI, NAD(P)H-quinone oxidoreductase subunit I (Q3M9K8; by sequence model); ndhA, NAD(P)H-quinone oxidoreductase subunit 1 (Q3M9K9; by sequence model); ndhD2, NAD(P)H-quinone oxidoreductase chain 4 2 (Q3MAR0; by sequence model); ndhB, NAD(P)H-quinone oxidoreductase subunit 2 (Q3MB63; by sequence model); ndhL, NAD(P)H-quinone oxidoreductase subunit L (Q3MBD4; by sequence model); ndhD1, NAD(P)H-quinone oxidoreductase chain 4 1 (Q3MCB9; by sequence model); ndhO, NAD(P)H-quinone oxidoreductase subunit O (Q3MDP0; by sequence model); ndhN, NAD(P)H-quinone oxidoreductase subunit N (Q3MFC2; by sequence model); ndhM, NAD(P)H-quinone oxidoreductase subunit M (Q3MGF7; by sequence model); ndhJ, NAD(P)H-quinone oxidoreductase subunit J (Q9XBL6; by sequence model); ndhK, NAD(P)H-quinone oxidoreductase subunit K (Q9XBL7; by sequence model)
- Tridax balbisioides (Coatbuttons): ndhI, NAD(P)H-quinone oxidoreductase subunit I, chloroplastic (Q8HVK0; by sequence model)
- Trifolium subterraneum (Subterranean clover): ndhH, NAD(P)H-quinone oxidoreductase subunit H, chloroplastic (B8R4B1; by sequence model)
- Trigonospermum melampodioides: ndhI, NAD(P)H-quinone oxidoreductase subunit I, chloroplastic (Q8HVJ9; by sequence model)
- Trilisa paniculata (Hairy chaffhead) (Carphephorus paniculatus): ndhI, NAD(P)H-quinone oxidoreductase subunit I, chloroplastic (Q8HVQ2; by sequence model)
- Triticum aestivum (Wheat): ndhI, NAD(P)H-quinone oxidoreductase subunit I, chloroplastic (P05312; by sequence model); ndhB1, NAD(P)H-quinone oxidoreductase subunit 2 A, chloroplastic (P0CD54; by sequence model); ndhB2, NAD(P)H-quinone oxidoreductase subunit 2 B, chloroplastic (P0CD55; by sequence model); ndhC, NAD(P)H-quinone oxidoreductase subunit 3, chloroplastic (P26303; by sequence model); ndhK, NAD(P)H-quinone oxidoreductase subunit K, chloroplastic (P26304; by sequence model); ndhD, NAD(P)H-quinone oxidoreductase chain 4, chloroplastic (P58420); ndhE, NAD(P)H-quinone oxidoreductase subunit 4L, chloroplastic (P69379; by sequence model); ndhH, NAD(P)H-quinone oxidoreductase subunit H, chloroplastic (Q95H42; by sequence model); ndhA, NAD(P)H-quinone oxidoreductase subunit 1, chloroplastic (Q95H43; by sequence model); ndhG, NAD(P)H-quinone oxidoreductase subunit 6, chloroplastic (Q95H44); ndhF, NAD(P)H-quinone oxidoreductase subunit 5, chloroplastic (Q95H46); ndhJ, NAD(P)H-quinone oxidoreductase subunit J, chloroplastic (Q95H60; by sequence model)
- Varilla mexicana (Mexican varilla): ndhI, NAD(P)H-quinone oxidoreductase subunit I, chloroplastic (Q8HVJ8; by sequence model)
- Venegasia carpesioides (Canyon sunflower): ndhI, NAD(P)H-quinone oxidoreductase subunit I, chloroplastic (Q8HVJ7; by sequence model)
- Verbesina jacksonii: ndhI, NAD(P)H-quinone oxidoreductase subunit I, chloroplastic (Q8HVJ6; by sequence model)
- Vicia faba (Broad bean) (Faba vulgaris): ndhF, NAD(P)H-quinone oxidoreductase subunit 5, chloroplastic (P15958)
- Villanova achilleoides (Unxia achillioides): ndhI, NAD(P)H-quinone oxidoreductase subunit I, chloroplastic (Q8HVJ4; by sequence model)
- Vitis vinifera (Grape): ndhM, NAD(P)H-quinone oxidoreductase subunit M, chloroplastic (A7NVJ4; curator inference); ndhB1, NAD(P)H-quinone oxidoreductase subunit 2 A, chloroplastic (P0CD56; by sequence model); ndhB2, NAD(P)H-quinone oxidoreductase subunit 2 B, chloroplastic (P0CD57; by sequence model); ndhH, NAD(P)H-quinone oxidoreductase subunit H, chloroplastic (Q0ZIW2; by sequence model); ndhA, NAD(P)H-quinone oxidoreductase subunit 1, chloroplastic (Q0ZIW3; by sequence model); ndhI, NAD(P)H-quinone oxidoreductase subunit I, chloroplastic (Q0ZIW4; by sequence model); ndhG, NAD(P)H-quinone oxidoreductase subunit 6, chloroplastic (Q0ZIW5); ndhE, NAD(P)H-quinone oxidoreductase subunit 4L, chloroplastic (Q0ZIW6; by sequence model); ndhD, NAD(P)H-quinone oxidoreductase chain 4, chloroplastic (Q0ZIW8; by sequence model); ndhF, NAD(P)H-quinone oxidoreductase subunit 5, chloroplastic (Q0ZIX1); ndhC, NAD(P)H-quinone oxidoreductase subunit 3, chloroplastic (Q0ZJ15; by sequence model); ndhK, NAD(P)H-quinone oxidoreductase subunit K, chloroplastic (Q0ZJ16; by sequence model); ndhJ, NAD(P)H-quinone oxidoreductase subunit J, chloroplastic (Q0ZJ17; by sequence model)
- Wedelia tegetis: ndhI, NAD(P)H-quinone oxidoreductase subunit I, chloroplastic (Q8HVJ0; by sequence model)
- Yucca glauca (Soapweed yucca) (Yucca angustifolia): ndhB, NAD(P)H-quinone oxidoreductase subunit 2, chloroplastic (Q67IA3; by sequence model)
- Zaluzania megacephala: ndhI, NAD(P)H-quinone oxidoreductase subunit I, chloroplastic (Q8HVJ1; by sequence model)
- Zea mays (Maize): ndhK, NAD(P)H-quinone oxidoreductase subunit K, chloroplastic (P06670; by sequence model); ndhB1, NAD(P)H-quinone oxidoreductase subunit 2 A, chloroplastic (P0CD58; by sequence model); ndhB2, NAD(P)H-quinone oxidoreductase subunit 2 B, chloroplastic (P0CD59; by sequence model); ndhE, NAD(P)H-quinone oxidoreductase subunit 4L, chloroplastic (P11646; by sequence model); ndhD, NAD(P)H-quinone oxidoreductase chain 4, chloroplastic (P11647); ndhC, NAD(P)H-quinone oxidoreductase subunit 3, chloroplastic (P19044; by sequence model); ndhJ, NAD(P)H-quinone oxidoreductase subunit J, chloroplastic (P19124; by sequence model); ndhA, NAD(P)H-quinone oxidoreductase subunit 1, chloroplastic (P25706); ndhH, NAD(P)H-quinone oxidoreductase subunit H, chloroplastic (P25709; by sequence model); ndhF, NAD(P)H-quinone oxidoreductase subunit 5, chloroplastic (P46620); ndhG, NAD(P)H-quinone oxidoreductase subunit 6, chloroplastic (P46621); ndhI, NAD(P)H-quinone oxidoreductase subunit I, chloroplastic (P46722; by sequence model)
- Zexmenia serrata: ndhI, NAD(P)H-quinone oxidoreductase subunit I, chloroplastic (Q7I7Y4; by sequence model)
- Zinnia juniperifolia: ndhI, NAD(P)H-quinone oxidoreductase subunit I, chloroplastic (Q8HVI9; by sequence model)
- Zygnema circumcarinatum (Green alga): ndhF, NAD(P)H-quinone oxidoreductase subunit 5, chloroplastic (Q32RH9); ndhC, NAD(P)H-quinone oxidoreductase subunit 3, chloroplastic (Q32RI2; by sequence model); ndhK, NAD(P)H-quinone oxidoreductase subunit K, chloroplastic (Q32RI3; by sequence model); ndhJ, NAD(P)H-quinone oxidoreductase subunit J, chloroplastic (Q32RI4; by sequence model); ndhG, NAD(P)H-quinone oxidoreductase subunit 6, chloroplastic (Q32RK0); ndhI, NAD(P)H-quinone oxidoreductase subunit I, chloroplastic (Q32RK1; by sequence model); ndhA, NAD(P)H-quinone oxidoreductase subunit 1, chloroplastic (Q32RK2; by sequence model); ndhH, NAD(P)H-quinone oxidoreductase subunit H, chloroplastic (Q32RK3; by sequence model); ndhD, NAD(P)H-quinone oxidoreductase chain 4, chloroplastic (Q32RL9; by sequence model); ndhE, NAD(P)H-quinone oxidoreductase subunit 4L, chloroplastic (Q32RM1; by sequence model); ndhB, NAD(P)H-quinone oxidoreductase subunit 2, chloroplastic (Q32RP6; by sequence model)

Literature: PMID:19056727

These participants make up RHEA:42608: a plastoquinone + NADH + (n+1) H(+)(in) = a plastoquinol + NAD(+) + n H(+)(out) (part 5 of 5)
